Organism: Homo sapiens
Source: UniProt tissue, tissue

Members (10):
- ARID4B, EGFR, ENOX1, ENOX2, FMR1NB, MSLN, PTK6, SCAF1, SULF1, URI1

Category: Ovarian cancers